KRT10: innate immunity interactions
Curated in InnateDB. Organism: Homo sapiens.

- ADRB2 interacts with KRT10 (physical association). coimmunoprecipitation, epithelial cell, embryonic kidney cell line, PMID 23798571; affinity chromatography technology, PMID 23798571
- Complex of 103 interactors (physical association). anti bait coimmunoprecipitation, peripheral blood, PMID 22278372
- Complex of 3 interactors (physical association). anti bait coimmunoprecipitation, skin, PMID 11585925; anti tag coimmunoprecipitation, keratinocyte cell line, PMID 11585925
- RICTOR interacts with KRT10 (physical association). coimmunoprecipitation, kidney cell line, PMID 17461779